Pathway: protoporphyrin-IX biosynthesis
Organism: Myxococcus xanthus (strain DK1622)

Class: Porphyrin-containing compound metabolism

Sub-pathway: 5-aminolevulinate from L-glutamyl-tRNA(Glu)
Step 1 of 2: Glutamyl-tRNA reductase, gene hemA (MXAN_2655), UniProt Q1D8Z9, EC 1.2.1.70
  (S)-4-amino-5-oxopentanoate + tRNA(Glu) + NADP(+) = L-glutamyl-tRNA(Glu) + NADPH + H(+) [RHEA:12344]
  Evidence for the pathway: by sequence model
Step 2 of 2: Glutamate-1-semialdehyde 2,1-aminomutase, gene hemL (MXAN_0395), UniProt Q1DFA7, EC 5.4.3.8
  (S)-4-amino-5-oxopentanoate = 5-aminolevulinate [RHEA:14265]
  Cofactors: pyridoxal 5'-phosphate
  Location: Cytoplasm
  Evidence for the pathway: by sequence model

Sub-pathway: coproporphyrinogen-III from 5-aminolevulinate
Step 2 of 4: Porphobilinogen deaminase, gene hemC (MXAN_2656), UniProt Q1D8Z8, EC 2.5.1.61
  4 porphobilinogen + H2O = hydroxymethylbilane + 4 NH4(+) [RHEA:13185]
  Cofactors: dipyrromethane
  Evidence for the pathway: by sequence model
Step 4 of 4: Uroporphyrinogen decarboxylase, gene hemE (MXAN_5373), UniProt Q1D1F0, EC 4.1.1.37
  uroporphyrinogen III + 4 H(+) = coproporphyrinogen III + 4 CO2 [RHEA:19865]
  Location: Cytoplasm
  Function: Catalyzes the decarboxylation of four acetate groups of uroporphyrinogen-III to yield coproporphyrinogen-III.
  Evidence for the pathway: by sequence model
